beta Carotene
Drosophila melanogaster, Comparative Toxicogenomics Database, MeSH D019207

Interactions in context:
- NINAB protein results in increased metabolism of beta Carotene (PMID 17452532)
